Caption: Nitrate reduction pathway differences between L. fermentum strains DM072 and DM075. The DM075 strain (left) exhibits enhanced Fe–S clusters and complete MoCo, facilitating nitrate reduction (activation function). In contrast, the DM072 strain (right) displays defective cytochrome b and limited MoCo, resulting in impaired nitrate reduction (inactivation function). The diagram depicts electron transport during respiration and nitrate/nitrite movement via the NarK antiporter across the cytoplasmic membrane. Protein components: α (NarG): Nitrate reductase catalytic subunit containing molybdenum cofactor; β (NarH): Iron-sulfur cluster subunit for electron transfer; γ (NarI): Cytochrome b subunit for membrane anchoring; Cyt-b: Cytochrome b complex; Fe–S: Iron-sulfur clusters; MoCo: Molybdenum cofactor. Numbers 1–8 indicate the relative abundance or functional activity levels of the respective components, with higher numbers representing a greater abundance or enhanced functionality in the respective strain
Paper: Comparative genomic analysis of hydrogen peroxide and nitric oxide metabolic pathways in Limosilactobacillus fermentum. Je-Hyun Eom, et al. Sci Rep. 2025;15(NA). PMC12748962, F5
Pathway figure: Nitrate reduction pathway differences between L
